Candidate Homo sapiens genes, from OCR of the figure and alias matching: ARC, NPY, AGRP, POMC, MC4R

Caption: PC1/3 activity is essential to the leptin–melanocortin pathway. The hypothalamus is a key regulator of food intake and energy expenditure, responding to the action of peripheral hormones. Leptin is an anorexigenic hormone, produced and secreted by white adipose tissue, whose circulating levels are proportional to the mass of body fat. Leptin binds to leptin receptors on AgRP/NPY- and POMC-expressing neurons in the ARC of the hypothalamus. Leptin binding inhibits the synthesis of AgRP and stimulates the synthesis of POMC. Acting together, PC1/3 and PC2 accomplish the proteolytic processing of POMC to α-MSH within POMC-expressing neurons. PC1/3 is specifically required for the processing of proAgRP in NPY/AgRP-producing neurons. α-MSH and AgRP compete for the MC4R in the paraventricular nucleus (PVN) of the hypothalamus. Whereas increased receptor activity by α-MSH binding generates an anorexigenic signal, AgRP reduces receptor activity, generating an orexigenic signal.
Paper: PCSK1 Variants and Human Obesity. Bruno Ramos-Molina, et al. Prog Mol Biol Transl Sci. 2016;140:47-74. PMC6082390, F2
Pathway figure: PC1/3 activity is essential to the leptin–melanocortin pathway
